Curated chemical-gene interactions, Comparative Toxicogenomics Database
Organism: Homo sapiens

The compound results in decreased activity of protein:
- CES1, CES2, FAAH (PMID 27659731)

The compound results in increased activity of protein:
- TRPA1 (PMID 17314320)

Interactions in context:
- [the compound co-treated with TRPA1 protein] results in increased uptake of Calcium (PMID 17314320)

Effects on cell and tissue processes:
- the compound inhibits the reaction [APP protein modified form results in decreased cellular metabolic process], in Neurons, Cell Line, Tumor (PMID 28721267)

Compound: cyclohexyl carbamic acid 3'-carbamoylbiphenyl-3-yl ester (MeSH C500528)
